Reaction: H(+) [side 1] + ADP [side 1] + dimyristoyl phosphatidic acid [side 2] + phosphate [side 1] = ATP [side 1] + dimyristoyl phosphatidic acid [side 1] + H2O [side 1]
Mass and charge balanced. Transport between compartments.
Compounds:
- H(+) (MNXM1; mnx:PROTON), H, charge 1, SMILES [H+]
- ADP (MNXM40333; chebi:456216), C10H12N5O10P2, charge -3, SMILES NC1=NC=NC2=C1N=CN2[C@@H]1O[C@H](COP(=O)([O-])OP(=O)([O-])[O-])[C@@H](O)[C@H]1O
- dimyristoyl phosphatidic acid (MNXM737414; chebi:62085), C31H61O8P, charge 0, SMILES CCCCCCCCCCCCCC(=O)OCC(COP(=O)(O)O)OC(=O)CCCCCCCCCCCCC
- phosphate (MNXM9; chebi:43474), HO4P, charge -2, SMILES [H]OP(=O)([O-])[O-]
- ATP (MNXM3; chebi:30616), C10H12N5O13P3, charge -4, SMILES NC1=NC=NC2=C1N=CN2[C@@H]1O[C@H](COP(=O)([O-])OP(=O)([O-])OP(=O)([O-])[O-])[C@@H](O)[C@H]1O
- H2O (WATER; mnx:WATER), H2O, charge 0, SMILES [H]O[H]

The same reaction in each source database:
- BiGG: ADP C10H12N5O10P2 [cytosol] + H+ [cytosol] + Phosphate [cytosol] + 1,2-ditetradecanoyl-sn-glycerol 3-phosphate [periplasm] = ATP C10H12N5O13P3 [cytosol] + H2O H2O [cytosol] + 1,2-ditetradecanoyl-sn-glycerol 3-phosphate [cytosol]

Names: Phosphatidate transport via ABC system (n-C14:0, periplasm)

Source identifiers: BiGG PA140abcpp
MetaNetX MNXR145876
